p53 pathway feedback loops 2

Organism: multiple species (generic pathway)
Source: PANTHER Pathway P04398

The p53 transcription factor is the key gatekeeper in the cellular response to stress signals. Different stresses result in different post-translational modifications to p53 that lead to one of three different types of cellular response: cell cycle arrest, cellular senescence or apoptosis. The p53 pathway is therefore connected by feedback loops, both negative and positive, to a number of other pathways as sensors of cellular state. Most of these loops connect to Mdm2, which regulates p53 by binding and ubiquitinating it, marking it for degradation. The p53 circuit forms autoregulatory loops with the Wnt-beta-catenin, IGF-1-AKT, Rb-E2F, p38 MAP kinase, cyclin-cdk, p14/19 ARF pathways and the cyclin G-PP2A, and p73 gene products. Most of these are represented here.
Medline=15720184
Medline=15838523
Medline=9039259
PMID: 15720184
PMID: 15838523
PMID: 9039259

Outcomes:
- G1-S cell cycle arrest: activated by: Complex (cyclin E/cdk2/ p21)

Steps (the source gives no order; links and order are inferred where one step's product is used by another):

Step 1. Transcription
Product: P110ALPHA (RNA)
Template: P110ALPHA (DNA)
Takes place in: nucleus
Inhibited by: p53 {active}
Where:
  P110ALPHA (DNA): genes of PANTHER subfamilies PTHR10048:SF107
  p53: family of Homo sapiens TP73, TP63, TP53; Bos taurus TP63, TP53, TP73; Canis lupus familiaris TP53, TP63; Danio rerio tp73, tp53; Gallus gallus TP63; Macaca mulatta TP53, TP73, TP63; Mus musculus Trp63, Trp53, Trp73; Ornithorhynchus anatinus TP63; Pan troglodytes TP53, TP63; Rattus norvegicus Tp53, Tp73, Tp63
Next: step 2

Step 2. Translation
Product: P110alpha
Template: P110ALPHA (RNA) [nucleus]
Where:
  P110alpha: family of Homo sapiens PIK3CA; Bos taurus PIK3CA; Canis lupus familiaris PIK3CA; Gallus gallus PIK3CA; Macaca mulatta PIK3CA; Monodelphis domestica PIK3CA; Mus musculus Pik3ca; Ornithorhynchus anatinus PIK3CA; Pan troglodytes PIK3CA; Rattus norvegicus Pik3ca; Xenopus tropicalis pik3ca
Next: step 4

Step 3. Known transition omitted
Reaction: Insulin/IGF signaling pathway => PI3K
Where:
  PI3K: family of Homo sapiens PIK3R3, PIK3C2A, PIK3C3, PIK3R5, PIK3R1, PIK3C2G, PIK3CB, PIK3CD, PIK3CG, PIK3R2, PIK3CA, PIK3C2B; Anopheles gambiae AGAP010273, AGAP011036; Arabidopsis thaliana VPS34; Bos taurus PIK3C2B, PIK3CB, PIK3R3, PIK3R1, PIK3CD, PIK3CA, PIK3R2, PIK3C3; Caenorhabditis elegans vps-34, age-1; Canis lupus familiaris PIK3CB, PIK3R2, PIK3CA, PIK3C3, LOC100856339, PIK3R5, PIK3CG, PIK3R1; Dictyostelium discoideum pikE, pikA, pikB, pikC; Drosophila melanogaster Pi3K92E, Pi3K59F, Pi3K21B, Pi3K68D; Gallus gallus PIK3R1, PIK3CA; Macaca mulatta PIK3R5, PIK3CA, PIK3C2A, PIK3R1, PIK3R2, PIK3C2G, PIK3CB, PIK3CG, PIK3CD, PIK3C3; Monodelphis domestica PIK3C3, A0A5F8GWH0, PIK3R1, PIK3C2B, PIK3CA; Mus musculus Pik3c3, Pik3c2a, Pik3cd, Pik3cb, Pik3r1, Pik3r3, Pik3c2b, Pik3cg, Pik3ca, Pik3r2, Pik3c2g; Ornithorhynchus anatinus PIK3R3, PIK3CA, PIK3C3, PIK3CB; Pan troglodytes PIK3R3, PIK3C2A, PIK3CA, PIK3R1, PIK3CG, PIK3CB, PIK3R5, PIK3C2G, PIK3R2, PIK3C3; Rattus norvegicus Pik3r2, Pik3c3, Pik3c2b, Pik3cg, Pik3cd, Pik3ca, Pik3c2a, Pik3cb, Pik3c2g, Pik3r3; Saccharomyces cerevisiae S288C VPS34; Schizosaccharomyces pombe 972h- pik3; Xenopus tropicalis pik3ca
Next: step 4

Step 4. Heterodimer association
Reaction: P110alpha + PI3K => Complex (PI3K/P110alpha) {active}
Where:
  Complex (PI3K/P110alpha) {active} = complex of P110alpha, PI3K
Next: step 8

Step 5. Transcription
Product: PTEN (RNA)
Template: PTEN (DNA)
Takes place in: nucleus
Activated by: p53 {active}
Where:
  PTEN (DNA): genes of PANTHER subfamilies PTHR12305:SF100, PTHR12305:SF102
Next: step 6

Step 6. Translation
Product: PTEN
Template: PTEN (RNA) [nucleus]
Where:
  PTEN: family of Homo sapiens PTEN, TPTE; Arabidopsis thaliana PTEN2A, PTEN1; Caenorhabditis elegans daf-18; Canis lupus familiaris PTEN; Danio rerio ptena; Dictyostelium discoideum pteN; Drosophila melanogaster Pten; Gallus gallus PTEN; Macaca mulatta PTEN; Mus musculus Pten, Tpte; Pan troglodytes PTEN; Rattus norvegicus Pten; Xenopus tropicalis pten
Next: step 7

Step 7. State transition
Reaction: PIP-3 => PIP-2
Catalysed by: PTEN
Next: step 8

Step 8. State transition
Reaction: PIP-2 => PIP-3
Catalysed by: Complex (PI3K/P110alpha) {active}
Next: step 9, step 7

Step 9. State transition
Reaction: PDK1/2 => PDK1/2 {active}
Catalysed by: PIP-3
Where:
  PDK1/2: family of Homo sapiens PDPK1; Arabidopsis thaliana PDPK1; Drosophila melanogaster Pdk1; Gallus gallus PDPK1; Mus musculus Pdpk1; Oryza sativa Japonica Group A0A8J8XIM6; Pan troglodytes PDPK1; Rattus norvegicus Pdpk1; Saccharomyces cerevisiae S288C PKH1, PKH3, PKH2; Schizosaccharomyces pombe 972h- ksg1, ppk21
Next: step 10

Step 10. State transition
Reaction: AKT => AKT {active}
Catalysed by: PDK1/2 {active}
Where:
  AKT: family of Homo sapiens AKT2, AKT1, AKT3; Anopheles gambiae 1269396; Bos taurus AKT3, AKT2, AKT1; Caenorhabditis elegans akt-1; Canis lupus familiaris AKT3; Danio rerio akt2, akt3b; Drosophila melanogaster Akt; Gallus gallus AKT1; Macaca mulatta AKT1, AKT3; Monodelphis domestica AKT1, AKT3; Mus musculus Akt1, Akt2, Akt3; Pan troglodytes AKT3, AKT2; Rattus norvegicus Akt2, Akt1
Next: step 16

Step 11. Transcription
Product: CYCLIN G (RNA)
Template: CYCLIN G (DNA)
Takes place in: nucleus
Activated by: p53 {active}
Where:
  CYCLIN G (DNA): genes of PANTHER subfamilies PTHR10177:SF59
Next: step 12

Step 12. Translation
Product: cyclin G
Template: CYCLIN G (RNA)
Takes place in: nucleus
Where:
  cyclin G: family of Homo sapiens CCNG1; Bos taurus CCNG1; Canis lupus familiaris CCNG1; Macaca mulatta CCNG1; Monodelphis domestica CCNG1; Mus musculus Ccng1; Pan troglodytes CCNG1; Rattus norvegicus Ccng1
Next: step 13

Step 13. Heterodimer association
Reaction: cyclin G + PP2A-C => Complex (cyclin G/PP2A-C) {active}
Takes place in: nucleus
Where:
  PP2A-C: family of Homo sapiens PPP2CA, PPP2CB; Anopheles gambiae 1279592; Aspergillus nidulans FGSC A4 pphA; Bos taurus PPP2CA, PPP2CB; Branchiostoma floridae LOC118411223; Caenorhabditis briggsae A0AAE9D6D9; Caenorhabditis elegans let-92; Canis lupus familiaris PPP2CB; Danio rerio ppp2caa, ppp2cab, ppp2cb; Dictyostelium discoideum pho2a; Dictyostelium purpureum DICPUDRAFT_91511; Drosophila melanogaster mts; Gallus gallus PPP2CA; Ixodes scapularis mts; Macaca mulatta PPP2CA, PPP2CB; Monodelphis domestica PPP2CA, PPP2CB; Mus musculus Ppp2cb, Ppp2ca; Nematostella vectensis NEMVEDRAFT_v1g195622; Neurospora crassa OR74A pph-1; Pan troglodytes H2QRH7; Rattus norvegicus Ppp2cb, Ppp2ca; Strongylocentrotus purpuratus LOC580852; Trichoplax adhaerens TRIADDRAFT_63380
  Complex (cyclin G/PP2A-C) {active} = complex of cyclin G, PP2A-C
Next: step 18

Step 14. Transcription
Product: MDM-2 (RNA)
Template: MDM-2 (DNA)
Takes place in: nucleus
Activated by: p53 {active}
Where:
  MDM-2 (DNA): genes of PANTHER subfamilies PTHR46858:SF13, PTHR46858:SF16
Next: step 15

Step 15. Translation
Product: MDM-2
Template: MDM-2 (RNA) [nucleus]
Next: step 16

Step 16. State transition
Reaction: MDM-2 => MDM-2 {active}
Catalysed by: AKT {active}
Next: step 22

Step 17. Known transition omitted
Reaction: DNA damage => ATM [nucleus]
Where:
  ATM: family of Homo sapiens ATM, ATR; Aspergillus nidulans FGSC A4 ANIA_06975; Bos taurus ATR, ATM; Canis lupus familiaris ATR; Drosophila melanogaster mei-41; Macaca mulatta ATM, ATR; Mus musculus Atr, Atm; Pan troglodytes ATR; Rattus norvegicus Atm; Saccharomyces cerevisiae S288C TEL1, MEC1; Schizosaccharomyces pombe 972h- rad3, tel1
Next: step 23

Step 18. State transition
Reaction: MDM-2 => MDM-2 {active}
Takes place in: nucleus
Catalysed by: Complex (cyclin G/PP2A-C) {active}
Next: step 27, step 48, step 19, step 23

Step 19. Heterodimer association
Reaction: p53 {active} + MDM-2 {active} => Complex (p53/MDM-2)
Takes place in: nucleus
Where:
  Complex (p53/MDM-2) = complex of MDM-2 {active}, p53
Next: step 20

Step 20. State transition
Reaction: Complex (p53/MDM-2) => Complex (p53/MDM-2)
Takes place in: nucleus
Catalysed by: Complex (p53/MDM-2)
Next: step 21

Step 21. State transition
Reaction: Complex (p53/MDM-2) [nucleus] => p53 + MDM-2 {active}
Next: step 22, step 28

Step 22. State transition
Reaction: MDM-2 {active} => MDM-2 {active} [nucleus]
Next: step 27, step 48, step 19, step 23

Step 23. State transition
Reaction: MDM-2 {active} => MDM-2
Takes place in: nucleus
Catalysed by: Complex (cyclin E/cdk2) {active} | Complex (cyclin A/cdk2) {active} | ATM
Where:
  Complex (cyclin E/cdk2) {active} = complex of cdk2, cyclin E
  cdk2: family of Homo sapiens CDK2; Bos taurus CDK2; Canis lupus familiaris CDK2; Danio rerio cdk2; Strongylocentrotus purpuratus LOC585950
  cyclin E: family of Homo sapiens CCNE1; Danio rerio ccne1; Gallus gallus CCNE1; Macaca mulatta CCNE1; Mus musculus Ccne1; Pan troglodytes CCNE1; Rattus norvegicus Ccne1; Strongylocentrotus purpuratus LOC579860
  Complex (cyclin A/cdk2) {active} = complex of cdk2, cyclin A
  cyclin A: family of Homo sapiens CCNA2, CCNA1; Bos taurus CCNA2; Canis lupus familiaris CCNA2; Gallus gallus CCNA2; Macaca mulatta CCNA1, CCNA2; Mus musculus Ccna2, Ccna1; Pan troglodytes CCNA1, CCNA2; Rattus norvegicus Ccna2, Ccna1
Next: step 18, step 24

Step 24. State transition
Reaction: MDM-2 => MDM-2
Takes place in: nucleus
Catalysed by: MDM-2
Next: step 25

Step 25. State transition
Reaction: MDM-2 [nucleus] => MDM-2
Next: step 26

Step 26. State transition
Reaction: MDM-2 => (degraded)

Step 27. Heterodimer association
Reaction: Rb {active} + MDM-2 {active} => Complex (MDM-2/Rb)
Takes place in: nucleus
Where:
  Rb: family of Homo sapiens RBL1, RB1; Bos taurus RBL1, RB1; Canis lupus familiaris RBL1, RB1; Gallus gallus RB1; Mus musculus Rb1, Rbl1; Pan troglodytes RB1, RBL1; Rattus norvegicus Rbl1, Rb1
  Complex (MDM-2/Rb) = complex of Rb, MDM-2

Step 28. State transition
Reaction: p53 => (degraded)

Step 29. Transcription
Product: Wip-1 (RNA)
Template: WIP-1 (DNA)
Takes place in: nucleus
Activated by: p53 {active}
Where:
  WIP-1 (DNA): any of Protein phosphatase 1D, Protein phosphatase, Mg2+_Mn2+ dependent, 1D, Protein phosphatase, Mg2+_Mn2+ dependent 1D, Protein phosphatase 2C isoform delta
Next: step 30

Step 30. Translation
Product: Wip1
Template: Wip-1 (RNA)
Takes place in: nucleus
Next: step 31

Step 31. State transition
Reaction: p38 MAPK {active} => p38 MAPK
Takes place in: nucleus
Catalysed by: Wip1
Where:
  p38 MAPK: family of Homo sapiens MAPK11, MAPK13, MAPK12, MAPK14; Bos taurus MAPK13, MAPK14, MAPK11; Canis lupus familiaris MAPK14, MAPK12, MAPK13; Danio rerio mapk14a, mapk12a, mapk14b; Drosophila melanogaster p38b; Macaca mulatta MAPK11, MAPK12, MAPK14; Monodelphis domestica MAPK14, MAPK13; Mus musculus Mapk13, Mapk11, Mapk12, Mapk14; Pan troglodytes MAPK14, MAPK13; Rattus norvegicus Mapk13, Mapk11, Mapk12, Mapk14
Next: step 32

Step 32. State transition
Reaction: p38 MAPK => p38 MAPK {active}
Takes place in: nucleus
Activated by: Ras pathway
Next: step 31, step 33

Step 33. State transition
Reaction: p53 {active} => p53 {active}
Takes place in: nucleus
Catalysed by: p38 MAPK {active}
Next: step 34

Step 34. Transcription
Product: pro-apoptotic genes (RNA)
Template: pro-apoptotic genes
Takes place in: nucleus
Activated by: p53 {active}

Step 35. Known transition omitted
Reaction: Wnt pathway => beta-catenin {active} [nucleus]
Where:
  beta-catenin: family of Homo sapiens CTNNB1; Bos taurus CTNNB1; Canis lupus familiaris CTNNB1; Danio rerio ctnnb2, ctnnb1; Drosophila melanogaster arm; Macaca mulatta CTNNB1; Monodelphis domestica CTNNB1; Mus musculus Ctnnb1; Ornithorhynchus anatinus CTNNB1; Pan troglodytes CTNNB1; Rattus norvegicus Ctnnb1; Strongylocentrotus purpuratus LOC576711
Next: step 36, step 40

Step 36. Transcription
Product: p14/p19 ARF (RNA)
Template: P14/19 ARF (DNA)
Takes place in: nucleus
Activated by: beta-catenin {active} | E2F-1
Inhibited by: p53 {active}
Where:
  E2F-1: family of Drosophila melanogaster E2f1; Xenopus tropicalis e2f3
Next: step 37

Step 37. Translation
Product: p14/19 ARF
Template: p14/p19 ARF (RNA)
Takes place in: nucleus
Next: step 47

Step 38. Transcription
Product: SIAH-1 (RNA)
Template: SIAH-1 (DNA)
Takes place in: nucleus
Activated by: p53 {active}
Where:
  SIAH-1 (DNA): genes of PANTHER subfamilies PTHR45877:SF7
Next: step 39

Step 39. Translation
Product: SIAH-1
Template: SIAH-1 (RNA)
Takes place in: nucleus
Where:
  SIAH-1: family of Homo sapiens SIAH1; Bos taurus SIAH1; Danio rerio siah1; Gallus gallus SIAH1; Macaca mulatta SIAH1; Mus musculus Siah1b, Siah1a; Pan troglodytes SIAH1; Rattus norvegicus Siah1
Next: step 40

Step 40. State transition
Reaction: beta-catenin {active} => beta-catenin
Takes place in: nucleus
Catalysed by: SIAH-1
Next: step 41

Step 41. State transition
Reaction: beta-catenin [nucleus] => beta-catenin
Next: step 42

Step 42. State transition
Reaction: beta-catenin => (degraded)

Step 43. Transcription
Product: P21 (RNA)
Template: P21 (DNA)
Takes place in: nucleus
Activated by: p53 {active}
Where:
  P21 (DNA): genes of PANTHER subfamilies PTHR46778:SF1
Next: step 44

Step 44. Translation
Product: p21
Template: P21 (RNA)
Takes place in: nucleus
Where:
  p21: family of Homo sapiens CDKN1A; Macaca mulatta CDKN1A; Mus musculus Cdkn1a; Pan troglodytes CDKN1A; Rattus norvegicus Cdkn1a
Next: step 45

Step 45. Heterodimer association
Reaction: Complex (cyclin E/cdk2) {active} + p21 => Complex (cyclin E/cdk2/ p21)
Takes place in: nucleus
Where:
  Complex (cyclin E/cdk2/ p21) = complex of cdk2, cyclin E, p21
Next: G1-S cell cycle arrest

Step 46. Known transition omitted
Reaction: Ras pathway => Ras
Where:
  Ras: family of Homo sapiens KRAS, HRAS, NRAS; Anopheles gambiae 1269341; Aspergillus nidulans FGSC A4 rasA; Bos taurus NRAS, KRAS; Caenorhabditis briggsae A0AAE9AFB2; Caenorhabditis elegans let-60; Danio rerio zgc:55558, nras, hrasb, kras, hrasa; Gallus gallus NRAS, HRAS; Macaca mulatta HRAS; Monodelphis domestica NRAS, KRAS, F7F5X1; Mus musculus Kras, Nras, Hras; Pan troglodytes KRAS, NRAS; Rattus norvegicus Kras, Nras
Next: step 47

Step 47. State transition
Reaction: p14/19 ARF => p14/19 ARF {active}
Takes place in: nucleus
Regulated by: Ras | Myc
Where:
  Myc: family of Homo sapiens MYC; Bos taurus MYC; Canis lupus familiaris MYC; Danio rerio myca, stat1a; Gallus gallus MYC; Macaca mulatta MYC; Mus musculus Stat1, Myc; Pan troglodytes MYC; Rattus norvegicus Myc; Strongylocentrotus purpuratus LOC373385
Next: step 48

Step 48. Heterodimer association
Reaction: MDM-2 {active} + p14/19 ARF {active} => Complex (p14/19 ARF/ MDM-2)
Takes place in: nucleus
Where:
  Complex (p14/19 ARF/ MDM-2) = complex of MDM-2, p14/19 ARF

Step 49. State transition
Reaction: Rb {active} => Rb
Takes place in: nucleus
Catalysed by: Complex (cyclin E/cdk2) {active}

Genes (43): AKT1, AKT2, AKT3, ATM, ATR, CCNA1, CCNA2, CCNE1, CCNG1, CDK2, CDKN1A, CTNNB1, HRAS, KRAS, MAPK11, MAPK12, MAPK13, MAPK14, MYC, NRAS, PDPK1, PIK3C2A, PIK3C2B, PIK3C2G, PIK3C3, PIK3CA, PIK3CB, PIK3CD, PIK3CG, PIK3R1, PIK3R2, PIK3R3, PIK3R5, PPP2CA, PPP2CB, PTEN, RB1, RBL1, SIAH1, TP53, TP63, TP73, TPTE